Organism: Escherichia coli K-12 MG1655
Source: RegulonDB 14.5
Location: 3206463-3209487, forward strand
Promoter sequences: the transcription start is the capital letter

Genes in order:
1. ttdA (b3061): L(+)-tartrate dehydratase subunit α
2. ttdB (b3062): L(+)-tartrate dehydratase subunit β
3. ttdT (b3063): L-tartrate:succinate antiporter

Transcription units:
- ttdA, ttdB, ttdT, from promoter ttdAp (sigma70), start -39 from ttdA, sequence taattacatattcacggtggcaaaaaatataaaaccacatttttagtggtagtttgtggcGgtgaatttttccagacaaat; activated by Dan-L-tartrate. Strong evidence, PMID 16804186, 17172328, 8371115, 19661178.

Operon: ttdABT
